5-phospho-alpha-D-ribose 1-diphosphate biosynthesis in Bordetella parapertussis (strain 12822 / ATCC BAA-587 / NCTC 13253)

Class: Metabolic intermediate biosynthesis

Sub-pathway: 5-phospho-alpha-D-ribose 1-diphosphate from D-ribose 5-phosphate (route I)
Step 1 of 1: Ribose-phosphate pyrophosphokinase, gene prs (BPP0817), UniProt Q7W181, EC 2.7.6.1
  D-ribose 5-phosphate + ATP = 5-phospho-alpha-D-ribose 1-diphosphate + AMP + H(+) [RHEA:15609]
  Cofactors: Mg(2+)
  Location: Cytoplasm
  Evidence for the pathway: by sequence model
